Pathway figure: TGFB Signaling in Wound Epithelialization
Paper: The Role of TGFβ Signaling in Wound Epithelialization. Horacio Ramirez, et al. Adv Wound Care (New Rochelle). 2014 Jul 1;3(7):482-491. PMC4086377, F1
Text mining of the figure suggests these Homo sapiens genes: TGFB1, TGFBR1, SMAD7, SMAD2, SMAD3, SMAD4, SMAD6

Caption: Schematic overview of transforming growth factor β (TGFβ) signaling pathway. Upon binding of ligands, TGFβ receptor (TGFβR)I and II heterodimerize and phosphorylate Smad2 or 3. These activated Smads form a complex with Smad4 and translocate to the nucleus to serve as transcriptional factors. Under normal conditions, TGFβ pathway maintains epidermal tissue homeostasis acting as a growth suppression cytokine. After a skin injury, TGFβ signaling regulates re-epithelialization by promoting keratinocyte migration.
